Organism: Desulfovibrio vulgaris Hildenborough
Source: RegPrecise 3
Regulator type: RNA regulatory element
Size: 1 genes in 1 operons
Method: comparative genomics reconstruction; positions are relative to the first gene's start codon

Regulated operons:
- ribB. Element: GGCGGTGGCATCCGT... at -96 (score 105.1). Genes: ribB (DVU1775): 3,4-dihydroxy-2-butanone 4-phosphate synthase.

Regulon: FMN regulon
Biological process: Riboflavin biosynthesis
Effector: Flavin mononucleotide
Regulator family: RF00050
Regulog: FMN - Desulfovibrionales
